FANCM (Fanconi anemia, complementation group M)
Signalling relations curated in SPIKE. Organism: Homo sapiens.

- Member of: FANC(A-B-C-E-F-G-L-M) (complex); FANCM-FAAP24 (complex)
- Upstream: FAAP24 activates (+) FANCM by physical interaction [Takata 2009, PMID 19622405]
- Upstream: PLK1 inhibits (-) FANCM by phosphorylation [Bassermann 2009, PMID 19680264]
- Upstream: SCF-beta-TrCP inhibits (-) FANCM by ubiquitination [Bassermann 2009, PMID 19680264]
- Upstream: ICL activates (+) FANCM by physical interaction [Yan 2010, PMID 20347428]
- Upstream: Replication fork arrest activates (+) FANCM by physical interaction [Yan 2010, PMID 20347428]
- Downstream: FANCM activates (+) BLM by physical interaction [Yan 2010, PMID 20347428] [Deans 2009, PMID 20064461]
- Downstream: FANCM activates (+) CENPS by physical interaction [Yan 2010, PMID 20347428]
- Downstream: FANCM activates (+) CENPX by physical interaction [Yan 2010, PMID 20347428]
- Interacts with: BLM [PMID 20347428]; FAAP100 [PMID 18285517, 20347428]; MHF (IP) [PMID 20347418, 20347429]; FAAP24 [PMID 21331524]